Left side:
- D-fructose [D-fructofuranose] (outside): CHEBI:37721; formula C6H12O6, charge 0; SMILES OC[C@H]1OC(O)(CO)[C@@H](O)[C@@H]1O
- ATP [ATP(4−)]: CHEBI:30616; formula C10H12N5O13P3, charge -4; SMILES Nc1ncnc2c1ncn2[C@@H]1O[C@H](COP(=O)([O-])OP(=O)([O-])OP(=O)([O-])[O-])[C@@H](O)[C@H]1O
- H2O [water]: CHEBI:15377; formula H2O, charge 0; SMILES O
Right side:
- D-fructose [D-fructofuranose] (inside): CHEBI:37721; formula C6H12O6, charge 0; SMILES OC[C@H]1OC(O)(CO)[C@@H](O)[C@@H]1O
- ADP [ADP(3−)]: CHEBI:456216; formula C10H12N5O10P2, charge -3; SMILES Nc1ncnc2c1ncn2[C@@H]1O[C@H](COP(=O)([O-])OP(=O)([O-])[O-])[C@@H](O)[C@H]1O
- phosphate [hydrogenphosphate]: CHEBI:43474; formula HO4P, charge -2; SMILES O=P([O-])([O-])O
- H(+) [hydron]: CHEBI:15378; formula H, charge 1; SMILES [H+]
Reaction SMILES (left to right): OC[C@H]1OC(O)(CO)[C@@H](O)[C@@H]1O.NC1=NC=NC2=C1N=CN2[C@@H]1O[C@H](COP(=O)([O-])OP(=O)([O-])OP(=O)([O-])[O-])[C@@H](O)[C@H]1O.[H]O[H]>>OC[C@H]1OC(O)(CO)[C@@H](O)[C@@H]1O.NC1=NC=NC2=C1N=CN2[C@@H]1O[C@H](COP(=O)([O-])OP(=O)([O-])[O-])[C@@H](O)[C@H]1O.O=P([O-])([O-])O.[H+]
Status: approved, transport across a membrane, chemically balanced.

Enzymes curated in Swiss-Prot (2 proteins, 2 organisms):
- Bifidobacterium longum (strain NCC 2705): fruK, Fructose import ATP-binding protein FruK (Q8G847; physiological direction left-to-right; experimental; PMID:22102285)
- Rhizobium meliloti (Ensifer meliloti) (Sinorhizobium meliloti): frcA, Fructose import ATP-binding protein FrcA (Q9F9B0; physiological direction left-to-right; experimental; PMID:11466273)

Literature: PMID:11466273, PMID:22102285

These participants make up RHEA:60180: D-fructose(out) + ATP + H2O = D-fructose(in) + ADP + phosphate + H(+)
